Regulon: HrcA regulon
Species: Xanthomonas axonopodis pv. citri str. 306
Database: RegPrecise 3
Biological process: Heat shock response
Effector: Heat shock
Regulator family: HrcA
Regulator locus tag: XAC1520
Regulog: HrcA - Xanthomonadales
Regulator type: Transcription factor
Regulation mode: repressor
Size: 2 genes in 1 operons
Method: comparative genomics reconstruction; positions are relative to the first gene's start codon

Regulated operons:
- groS-groL. Site: CTGGCAGTCGTCATGTACGAGTGCTAA at -75 (score 6.9). Genes: groS (XAC0541): Heat shock protein 60 family co-chaperone GroES; groL (XAC0542): Heat shock protein 60 family chaperone GroEL.
